Caption: Schematic representation of the proposed model for PI3K/Rac1/JNK/c-Jun pathway activation and involvement of BAG3 as a target of the PEITC effect.
Paper: BAG3 Protein Is Involved in Endothelial Cell Response to Phenethyl Isothiocyanate. Silvia Franceschelli, et al. Oxid Med Cell Longev. 2018;2018:5967890. PMC6000881, F5
Pathway figure: The proposed model for PI3K/Rac1/JNK/c-Jun pathway activation and involvement of BAG3 as a target of the PEITC effect
